Organism: Rattus norvegicus
Source: CORUM
Cell line: rat brain
Purification: coimmunoprecipitation
Reference: PMID 10429208

Subunits (2):
- Kcna1 (potassium voltage-gated channel subfamily A member 1): Potassium voltage-gated channel subfamily A member 1
- Kcna2 (potassium voltage-gated channel subfamily A member 2): Potassium voltage-gated channel subfamily A member 2

Complex: Potassium channel complex (Kcna1, Kcna2)
K+ channels from the Kv1 subfamily contain four alpha-subunits and combinations from Kv1.1-1.6. The alpha subunit compositions of Kv1.1-containing K+ channel subtypes fractionated from rat brain were investigated. Immunoprecipitation and dissociated cross-linked proteins with IgG specific for each of the alpha-subunits identified Kv1.1, 1.2 and 1.4; this led to assemblies of Kv1.1/1.2 and 1.1/1.4 being established. Kv1. 2-enriched channels, purified from rat brain by chromatography on immobilized DTXi, contained Kv1.1, 1.2 and 1.6 indicating an additional Kv1.1-containing oligomer (Kv1.1/1.2/1.6); the notable lack of Kv1.4 excludes a Kv1.1/1.2/1.4 combination.
Synonyms: Kv1.1-Kv1.2 complex
Functions: potassium channel activity; potassium channel complex; potassium ion transmembrane transport; voltage-gated potassium channel complex
